nbeaa (ZFIN:ZDB-GENE-050320-68)
GO-CAM causal activity model. Organism: Danio rerio.

Annotated activities:
- nbeaa acts causally upstream of or within dendrite development [PMID 25484298]
- nbeaa acts causally upstream of or within synapse assembly [PMID 25484298]